Slx4 (MGI:MGI:106299)
GO-CAM causal activity model. Organism: Mus musculus.

Annotated activities:
- Slx4 acts causally upstream of or within response to intra-S DNA damage checkpoint signaling [sequence orthology: GO_REF:0000008]